A drug

## Properties
- Formula: C6372H9840N1712O1988S52
- Exact mass: 143814.6990
- Mol weight: 143904.07
- Type: Monoclonal antibody

## Efficacy
- Antipsoriatic, Anti-IL-17A receptor antibody

## Diseases
- Plaque psoriasis

## Targets
- IL17RA (CD217)

## Pathways of the targets
- Cytokine-cytokine receptor interaction (hsa04060)
- IL-17 signaling pathway (hsa04657)

## Class
- Immunological agent
- DG02019  Interleukin inhibitor

Name of this drug: Brodalumab (USAN)
KEGG drug D10061
Also called: Brodalumab (genetical recombination) (JAN); Siliq (TN)

## Classification
- Anatomical Therapeutic Chemical (ATC) classification > L ANTINEOPLASTIC AND IMMUNOMODULATING AGENTS > L04 IMMUNOSUPPRESSANTS > L04A IMMUNOSUPPRESSANTS > L04AC Interleukin inhibitors > L04AC12 Brodalumab
- USP drug classification > Immunological Agents > Immunological Agents, Other > Interleukin Blockers > Brodalumab
- Therapeutic category of drugs in Japan > 3  Agents affecting metabolism > 39  Other agents affecting metabolism > 399  Miscellaneous > 3999  Others
- Drug groups > Immunological agent > DG02019  Interleukin inhibitor
- Drug classes > Immunological agent > DG02019  Interleukin inhibitor
- Target-based classification of drugs > Signaling molecules and receptors > Cytokine receptors > Interleukin receptors > IL17RA (CD217)
- New drug approvals in the USA [br08319.html] > New molecular entities and new therapeutic biological products
- New drug approvals in Europe [br08329.html] > European public assessment reports (EPAR) authorised medicine
- New drug approvals in Japan [br08318.html] > Drugs with new active ingredients
- New drug approvals in the USA, Europe and Japan [br08328.html] > Approval dates by FDA, EMA and PMDA

## Comment
- Therapeutic category: 3999
- ATC code: L04AC12
- Product: D10061<JP/US>

## Cross-references
- CAS: 1174395-19-7
- PubChem: 135626781
